ALG2 (Homo sapiens): relations recorded in HumanCyc
These relations were computed from reaction records, so a cited paper may support only one of the underlying steps.

ALG2 catalyses a step that follows the step catalysed by ALG1 [PMID 10704531, 12684507, 14709599, 14973778, 14973782]; GMPPA [PMID 5946626, 11082198, 12684507, 16878994, 19282279]; GMPPB [PMID 5946626, 11082198, 12684507, 16878994, 19282279].
ALG2 catalyses a step that precedes the step catalysed by ALG11 [PMID 11278778, 12684507, 16878994, 19282279, 20080937, 22213132].
ALG2 controls consumption of GDP-alpha-D-mannose(2-) [PMID 12684507, 16878994, 19282279]; beta-D-mannosyldiacetylchitobiosyldiphosphodolichol [PMID 12684507].